MNP
Organism: Homo sapiens
Source: CellTypist, cell subtype

Members (7):
1. FGL2, HLA-DPA1, HLA-DQA1, MTRNR2L10, PAGE5, SOST, TRBV11-1